Type: natural product

Targets:
H1 receptor [HRH1] (antagonist; pKi 5.0; human; PMID 26084539)
H2 receptor [HRH2] (antagonist; pKi 5.0; human; PMID 26084539)
H3 receptor [HRH3] (antagonist, selective; pKi 8.3; human; PMID 26084539)
H4 receptor [HRH4] (antagonist; pKi 5.0; human; PMID 26084539)

Ligand: conessine